NR1H3
Type: protein
Organism: Homo sapiens
Identifier: Q13133
Protein name: Oxysterols receptor LXR-alpha

Curated causal relations that act on it:
1. GW 3965 (chemical) up-regulates NR1H3 by chemical activation.
  Evidence (Other; Homo sapiens; Selleck)
2. ASXL3 (Putative Polycomb group protein ASXL3) down-regulates the activity of NR1H3 by binding.
  Evidence (PMID 25450400; Homo sapiens, HEP-3B cell): We determined that ASXL3 depletion augments the ligand-induced transcriptional activities of LXRα and TRβ, which were repressed by ASXL3 overexpression. The ligand-dependent interactions of ASXL3 with LXRα and TRβ were demonstrated by the GST pull-down and immunoprecipitation analyses. We confirmed that ASXL3 suppresses the expression of LXRα target genes through its recruitment to the LXR-response elements.
3. CSNK2A1 (Casein kinase II subunit alpha) down-regulates NR1H3 by phosphorylation at Ser198 (SLPPRASsPPQILPQ).
  Evidence (PMID 18250151; Homo sapiens, macrophage): Ck2? Also phosphorylated lxr? At s198 in vitro, suggesting that ck2 may be a bona fide s198 kinase. our results show that macrophage lxr? Phosphorylation at s198 affects the transcriptional activity of the receptor in a gene-specific manner (fig. ?(Fig.3a)3a) and restricts the repertoire of genes regulated by lxr?
4. NR0B2 (Nuclear receptor subfamily 0 group B member 2) represses the expression of NR1H3 by transcriptional regulation (indirect).
  Evidence (PMID 12198243; Homo sapiens, CACO-2 cell): Here we show that shp can interact with the liver x receptors lxr? (nr1h3) and lxr? (nr1h2), as demonstrated by glutathione-s-transferase pull-down assays, mammalian two-hybrid, and coimmunoprecipitation experiments. In transfection assays, shp inhibits the expression of an artificial reporter driven by an lxr-response element and represses the transcriptional activation by lxr of the human atp-binding cassette transporter 1 (abca1) promoter. T